Grap2 (MGI:MGI:1333842)
Organism: Mus musculus
Type: Gene Ontology causal activity model

Annotated activities:
- Grap2 has protein binding; input Map4k1 [PMID 15100220]